SBML model, repository ICB-DCM/solverstudy: bungay2

Compartments: Cell (size 1)

Species
- APC_PS_Va_l: initial 0; PR:000007300; PR:000013261; PR:000013269; CHEBI:50967
- APC_PS_l: initial 0; PR:000013261; PR:000013269; CHEBI:50967
- APC_f: initial 0; PR:000013261; BTO:0004383
- APC_l: initial 0; PR:000013261; CHEBI:50967
- AT_f: initial 4721; PR:000003252; BTO:0004383
- II_f: initial 1174.5; PR:000007299; BTO:0004383
- II_l: initial 0; CHEBI:50967; PR:000007299
- IIa_AT_f: initial 0; PR:000007299; PR:000003252; BTO:0004383
- IIa_TM_PC_l: initial 0; PR:000007299; PR:000013261; PR:000002105; CHEBI:50967
- IIa_TM_l: initial 0; PR:000007299; PR:000002105; CHEBI:50967
- IIa_f: initial 0; PR:000007299; BTO:0004383
- LIPID: initial 170000; CHEBI:18059
- PC_f: initial 66; PR:000013261; BTO:0004383
- PC_l: initial 0; PR:000013261; CHEBI:50967
- PS_f: initial 116; PR:000013269; BTO:0004383
- PS_l: initial 0; PR:000013269; CHEBI:50967
- TFPI_Xa_TF_VIIa_l: initial 0; PR:000007301; PR:000007294; PR:000016279; PR:000001940; CHEBI:50967
- TFPI_Xa_l: initial 0; PR:000007294; PR:000016279; CHEBI:50967
- TFPI_f: initial 12.3; PR:000016279; BTO:0004383
- TF_VII_Xa_l: initial 0; PR:000007301; PR:000007294; PR:000001940; CHEBI:50967
- TF_VII_l: initial 0; PR:000007301; PR:000001940; CHEBI:50967
- TF_VIIa_X_l: initial 0; PR:000007301; PR:000007294; PR:000001940; CHEBI:50967
- TF_VIIa_Xa_l: initial 0; PR:000007301; PR:000007294; PR:000001940; CHEBI:50967
- TF_VIIa_l: initial 0; PR:000007301; PR:000001940; CHEBI:50967
- TF_l: initial 0.0182; PR:000001940; CHEBI:50967
- TM_l: initial 1; PR:000002105; CHEBI:50967
- VII_Xa_l: initial 0; PR:000007301; PR:000007294; CHEBI:50967
- VII_f: initial 7.6; PR:000007301; BTO:0004383
- VII_l: initial 0; PR:000007301; CHEBI:50967
- VIIa_f: initial 0.1; PR:000007301; BTO:0004383
- VIIa_l: initial 0; PR:000007301; CHEBI:50967
- V_IIa_l: initial 0; PR:000007299; PR:000007300; CHEBI:50967
- V_Xa_l: initial 0; PR:000007300; PR:000007294; CHEBI:50967
- V_f: initial 1.75; PR:000007300; BTO:0004383
- V_l: initial 0; PR:000007300; CHEBI:50967
- V_mIIa_l: initial 0; PR:000007299; PR:000007300; CHEBI:50967
- Va_f: initial 0; PR:000007300; BTO:0004383
- Va_l: initial 0; PR:000007300; CHEBI:50967
- Vai_f: initial 0; PR:000007300; BTO:0004383
- Vai_l: initial 0; PR:000007300; CHEBI:50967
- X_f: initial 142.85; PR:000007294; BTO:0004383
- X_l: initial 0; PR:000007294; CHEBI:50967
- Xa_AT_f: initial 0; PR:000007294; PR:000003252; BTO:0004383
- Xa_Va_II_l: initial 0; PR:000007299; PR:000007300; PR:000007294; CHEBI:50967
- Xa_Va_l: initial 0; PR:000007300; PR:000007294; CHEBI:50967
- Xa_Va_mIIa_l: initial 0; PR:000007299; PR:000007300; PR:000007294; CHEBI:50967
- Xa_f: initial 0; PR:000007294; BTO:0004383
- Xa_l: initial 0; PR:000007294; CHEBI:50967
- alpha2M_IIa_l: initial 0; PR:000007299; PR:000024845; CHEBI:50967
- alpha2M_Xa_l: initial 0; PR:000024845; PR:000007294; CHEBI:50967
- alpha2M_l: initial 364; PR:000024845; CHEBI:50967
- mIIa_AT_l: initial 0; PR:000007299; PR:000003252; CHEBI:50967
- mIIa_f: initial 0; BTO:0004383; PR:000007299
- mIIa_l: initial 0; PR:000007299; CHEBI:50967

Reactions
1. Factor II lipid binding: II_f + 100 LIPID => II_l
   rate = compartment * (konII * II_f * LIPID / nva - koffII * II_l)
   GO:0008289
2. Factor X lipid binding: X_f + 100 LIPID => X_l
   rate = compartment * (konX * X_f * LIPID / nva - koffX * X_l)
   GO:0008289
3. Factor Xa lipid binding: Xa_f + 100 LIPID => Xa_l
   rate = konXa * Xa_f * LIPID / nva - koffXa * Xa_l
   GO:0008289
4. APC lipid binding: APC_f + 100 LIPID => APC_l
   rate = compartment * (konAPC * APC_f * LIPID / nva - koffAPC * APC_l)
   GO:0008289
5. PS lipid binding: PS_f + 100 LIPID => PS_l
   rate = compartment * (konPS * PS_f * LIPID / nva - koffPS * PS_l)
   GO:0008289
6. Factor Vai lipid binding: Vai_f + 100 LIPID => Vai_l
   rate = compartment * (konVai * Vai_f * LIPID / nva - koffVai * Vai_l)
   GO:0008289
7. PC lipid binding: PC_f + 100 LIPID => PC_l
   rate = compartment * (konPC * PC_f * LIPID / nva - koffPC * PC_l)
   GO:0008289
8. Factor mIIa lipid binding: mIIa_f + 100 LIPID => mIIa_l
   rate = compartment * (konmIIa * mIIa_f * LIPID / nva - koffmIIa * mIIa_l)
   GO:0008289
9. Factor V lipid binding: V_f + 100 LIPID => V_l
   rate = compartment * (konV * V_f * LIPID / nva - koffV * V_l)
   GO:0008289
10. Factor Va lipid binding: Va_f + 100 LIPID => Va_l
   rate = compartment * (konVa * Va_f * LIPID / nva - koffVa * Va_l)
   GO:0008289
11. Factor VII lipid binding: VII_f + 100 LIPID => VII_l
   rate = compartment * (konVII * VII_f * LIPID / nva - koffVII * VII_l)
   GO:0008289
12. Factor VIIa lipid binding: VIIa_f + 100 LIPID => VIIa_l
   rate = compartment * (konVIIa * VIIa_f * LIPID / nva - koffVIIa * VIIa_l)
   GO:0008289
13. TF_VIIa binding (non-covalent binding): VIIa_l + TF_l => TF_VIIa_l
   rate = compartment * (k1 * TF_l * VIIa_l - k2 * TF_VIIa_l)
14. R11 (non-covalent binding): IIa_f + V_l => V_IIa_l
   rate = compartment * (k27 * V_l * IIa_f - k28 * V_IIa_l)
15. R11b (dissociation): V_IIa_l => IIa_f + Va_l
   rate = compartment * k29 * V_IIa_l
16. R13 (non-covalent binding): II_l + Xa_Va_l => Xa_Va_II_l
   rate = compartment * (k33 * Xa_Va_l * II_l - k34 * Xa_Va_II_l)
17. R14 (non-covalent binding): mIIa_l + Xa_Va_l => Xa_Va_mIIa_l
   rate = compartment * (k35 * Xa_Va_l * mIIa_l - k36 * Xa_Va_mIIa_l)
18. R15 (stimulation): Xa_Va_II_l => Xa_Va_mIIa_l
   rate = compartment * k37 * Xa_Va_II_l
19. R15b (dissociation): Xa_Va_mIIa_l => IIa_f + Xa_Va_l + 100 LIPID
   rate = compartment * k38 * Xa_Va_mIIa_l
20. R16 (non-covalent binding): Xa_l + VII_l => VII_Xa_l
   rate = compartment * (k39 * VII_l * Xa_l - k40 * VII_Xa_l)
21. R16b (dissociation): VII_Xa_l => Xa_l + VIIa_l
   rate = compartment * k41 * VII_Xa_l
22. R19 (non-covalent binding): Va_l + APC_PS_l => APC_PS_Va_l
   rate = compartment * (k48 * APC_PS_l * Va_l - k49 * APC_PS_Va_l)
23. R19b (dissociation): APC_PS_Va_l => Vai_l + APC_PS_l
   rate = compartment * k50 * APC_PS_Va_l
24. TF_VII binding (non-covalent binding): VII_l + TF_l => TF_VII_l
   rate = compartment * (k3 * TF_l * VII_l - k4 * TF_VII_l)
25. R20 (non-covalent binding): Xa_f + TFPI_f => TFPI_Xa_l
   rate = compartment * (k51 * TFPI_f * Xa_f - k52 * TFPI_Xa_l)
26. R21 (non-covalent binding): TF_VIIa_l + TFPI_Xa_l => TFPI_Xa_TF_VIIa_l
   rate = compartment * (k53 * TFPI_Xa_l * TF_VIIa_l - k54 * TFPI_Xa_TF_VIIa_l)
27. R23 (non-covalent binding): AT_f + Xa_f => Xa_AT_f
   rate = compartment * k56 * Xa_f * AT_f
28. R24 (non-covalent binding): AT_f + IIa_f => IIa_AT_f
   rate = compartment * k57 * IIa_f * AT_f
29. R25 (non-covalent binding): mIIa_l + V_l => V_mIIa_l
   rate = compartment * (k58 * V_l * mIIa_l - k59 * V_mIIa_l)
30. R25b (dissociation): V_mIIa_l => mIIa_l + Va_l
   rate = compartment * k60 * V_mIIa_l
31. R27 (non-covalent binding): TM_l + IIa_f => IIa_TM_l
   rate = compartment * (k64 * IIa_f * TM_l - k65 * IIa_TM_l)
32. R28 (non-covalent binding): PC_l + IIa_TM_l => IIa_TM_PC_l
   rate = compartment * (k66 * IIa_TM_l * PC_l - k67 * IIa_TM_PC_l)
33. R28b (dissociation): IIa_TM_PC_l => APC_l + IIa_TM_l
   rate = compartment * k68 * IIa_TM_PC_l
34. R29 (non-covalent binding): AT_f + mIIa_f => mIIa_AT_l
   rate = compartment * k69 * mIIa_f * AT_f
35. R30 (non-covalent binding): PS_l + APC_l => APC_PS_l
   rate = compartment * (k70 * APC_l * PS_l - k71 * APC_PS_l)
36. R33 (non-covalent binding): alpha2M_l + IIa_f => alpha2M_IIa_l
   rate = compartment * k77 * alpha2M_l * IIa_f
37. R34 (non-covalent binding): alpha2M_l + Xa_f => alpha2M_Xa_l
   rate = compartment * k78 * alpha2M_l * Xa_f
38. X_TF_VIIa complex formation (protein complex formation): X_l + TF_VIIa_l => TF_VIIa_X_l
   rate = compartment * (k8 * TF_VIIa_l * X_l - k9 * TF_VIIa_X_l)
39. Factor X activation (stimulation): TF_VIIa_X_l => TF_VIIa_Xa_l
   rate = compartment * k10 * TF_VIIa_X_l
40. Factor Xa release (dissociation): TF_VIIa_Xa_l => Xa_l + TF_VIIa_l
   rate = compartment * k75 * TF_VIIa_Xa_l
41. Xa_TF_VII binding (non-covalent binding): Xa_l + TF_VII_l => TF_VII_Xa_l
   rate = compartment * (k11 * TF_VII_l * Xa_l - k12 * TF_VII_Xa_l)
42. TF_VII activation (stimulation): TF_VII_Xa_l => Xa_l + TF_VIIa_l
   rate = compartment * k13 * TF_VII_Xa_l
43. Va_Xa binding (non-covalent binding): Va_l + Xa_l => Xa_Va_l
   rate = compartment * (k16 * Xa_l * Va_l - k17 * Xa_Va_l)
44. V_Xa binding (non-covalent binding): Xa_l + V_l => V_Xa_l
   rate = compartment * (k21 * V_l * Xa_l - k22 * V_Xa_l)
45. Factor V activation (stimulation): V_Xa_l => Xa_l + Va_l
   rate = compartment * k23 * V_Xa_l

Parameters
k1 = 0.5; k10 = 1.5; k11 = 0.05; k12 = 44.8; k13 = 15.2; k16 = 1; k17 = 1; k2 = 0.005; k21 = 0.1; k22 = 1; k23 = 0.043; k27 = 0.1
k28 = 6.94; k29 = 0.23; k3 = 0.005; k33 = 0.1; k34 = 100; k35 = 0.1; k36 = 66; k37 = 13; k38 = 15; k39 = 0.05; k4 = 0.005; k40 = 44.8
k41 = 15.2; k48 = 0.1; k49 = 1.6; k50 = 0.4; k51 = 0.016; k52 = 0.00033; k53 = 0.01; k54 = 0.0011; k56 = 2.3e-06; k57 = 6.83e-06; k58 = 0.1; k59 = 6.94
k60 = 1.035; k64 = 1; k65 = 0.5; k66 = 0.1; k67 = 6.4; k68 = 3.6; k69 = 6.83e-06; k70 = 0.1; k71 = 0.5; k75 = 1; k77 = 2.5e-06; k78 = 1.4e-06
k8 = 0.1; k9 = 32.5; koffAPC = 3.5; koffII = 1; koffPC = 11.5; koffPS = 0.2; koffV = 0.145; koffVII = 0.66; koffVIIa = 0.227; koffVa = 0.17; koffVai = 0.17; koffX = 1.9
koffXa = 3.3; koffmIIa = 0.475; konAPC = 0.05; konII = 0.0043; konPC = 0.05; konPS = 0.05; konV = 0.05; konVII = 0.05; konVIIa = 0.05; konVa = 0.057; konVai = 0.057; konX = 0.01
konXa = 0.029; konmIIa = 0.05; nva = 100